EC 3.2.1.8: endo-1,4-beta-xylanase (BRENDA) (part 13 of 24)
Reaction: (Xylbeta(1-4))n + H2O = (Xylbeta(1-4))n-m + (Xylbeta(1-4))m

Meng, X.; Shao, Z.; Hong, Y.; Lin, L.; Li, C.; Liu, Z. A novel pH-stable, bifunctional xylanase isolated from a deep-sea microorganism, Demequina sp. JK4 (2009), J. Microbiol. Biotechnol., 19, 1077-1084.
Organisms: Demequina sp. JK4
Protein: mxyn10 (B9VSZ3) (gene Mxyn10)
Natural substrates and products: beta-1,4-xylan + H2O -> ?
Substrates and products: beta-1,4-xylan + H2O -> ? (from oalt spelt and birchwood); Mxyn10 shows activity on cellulose. Glu163 and Glu271 are the most likely residues located in the catalytic site of Mxyn10
KM: Km for birchwood xylan is 3.45 mg/ml
Specific activity: 3.7 µmol/min/mg (purified recombinant enzyme, substrate oat spelt xylan); 8.9 µmol/min/mg (purified recombinant enzyme, substrate birchwood xylan)
Subunits: x * 49000, about, sequence calculation; Mxyn10 contains a catalytic domain from positions 36 to 339 and a carbohydrate-binding module at the C-terminus. Glu163 and Glu271 are the most likely residues located in the catalytic site of Mxyn10
Molecular weight: 49000 Da (x * 49000, about, sequence calculation)
pH optimum: 5.5
pH range: 3-11 (enzyme assay range, over 50% of maximal activity at pH 5.0 and pH 7.5)
Temperature optimum: 55 °C
Temperature range: 10-90 °C (enzyme assay range, 50% of maximal activity at 45°C and 60°C)
pH stability: 3.5-10 (purified recombinant enzyme, stable)
Thermal stability: 20-50 °C (purified recombinant enzyme, stable); 60 °C (purified recombinant enzyme, 80% activity remaining)
Cloning: gene Mxyn10, DNA and amino acid sequence determination and analysis, expression of His-tagged enzyme in Esccherichia coli strain BL21(DE3)
Purification: recombinant His-tagged enzyme from Esccherichia coli strain BL21(DE3) by nickel affinity chromatography
Names used: Mxyn10 contains a catalytic domain that belongs to the glycoside hydrolase family 10 and a carbohydrate-binding module belonging to family 2; Mxyn10

Yoon, K.H. Cloning of a Bacillus subtilis AMX-4 xylanase gene and characterization of the gene product (2009), J. Microbiol. Biotechnol., 19, 1514-1519.
Organisms: Bacillus subtilis, Bacillus subtilis AMX-4
Protein: isolated from soil, gene xylA [Bacillus subtilis, Bacillus subtilis AMX-4]
Natural substrates and products: beta-1,4-xylan + H2O -> xylobiose + xylotriose + ? (product: the predominant products resulting from xylan and xylooligosaccharide hydrolysis are xylobiose and xylotriose. The enzyme can hydrolyze xylooligosaccharides larger than xylotriose) [Bacillus subtilis, Bacillus subtilis AMX-4]
Substrates and products: arabinoxylan + H2O -> ? [Bacillus subtilis, Bacillus subtilis AMX-4]; beta-1,4-xylan + H2O -> xylobiose + xylotriose + ? (from oat spelt or birchwood; product: the predominant products resulting from xylan and xylooligosaccharide hydrolysis are xylobiose and xylotriose. The enzyme can hydrolyze xylooligosaccharides larger than xylotriose) [Bacillus subtilis, Bacillus subtilis AMX-4]; AMX-4 xylanase is not active toward other polysaccharides including carboxymethylcellulose, locust bean gum, lichenan, laminarin, and Avicel or toward synthetic substrate derivatives such as 4-nitrophenyl-beta-xylopyranoside, 4-nitrophenyl-beta-mannoside, and 4-nitrophenyl-beta-cellobioside, it can hydrolyze only beta-1,4-xylosidic linkages and has no beta-xylosidase activity [Bacillus subtilis, Bacillus subtilis AMX-4]
Inhibitors (-): Ca2+ (slight inhibition) [Bacillus subtilis]; Cu2+ [Bacillus subtilis]; EDTA (slight inhibition) [Bacillus subtilis]; Fe2+ [Bacillus subtilis]; Mn2+ [Bacillus subtilis]; SDS (slight inhibition) [Bacillus subtilis]
Subunits: x * 23253, sequence calculation, x * 23000, SDS-PAGE [Bacillus subtilis]
Molecular weight: 23000 Da (x * 23253, sequence calculation, x * 23000, SDS-PAGE) [Bacillus subtilis]; 23253 Da (x * 23253, sequence calculation, x * 23000, SDS-PAGE) [Bacillus subtilis]
pH optimum: 6-7 [Bacillus subtilis]
Temperature optimum: 50-55 °C [Bacillus subtilis]
pI: 9.27 [Bacillus subtilis]
Cloning: gene xylA, DNA and amino acid sequence determination and analysis, expression in Escherichia coli [Bacillus subtilis]
Names used: AMX-4 xylanase [Bacillus subtilis]; the enzyme belongs to glycosyl hydrolase family 11, GH11 [Bacillus subtilis]; xylanase [Bacillus subtilis]

Chanjuan, L.; Hong, Y.; Shao, Z.; Lin, L.; Huang, X.; Liu, P.; Wu, G.; Meng, X.; Liu, Z. Novel alkali-stable, cellulase-free xylanase from deep-sea Kocuria sp. Mn22 (2009), J. Microbiol. Biotechnol., 19, 873-880.
Organisms: Kocuria sp. Mn22
Protein: B8XY24 (gene Kxyn)
Natural substrates and products: beta-1,4-xylan + H2O -> xylobiose + xylotriose + ? (product: predominant products)
Substrates and products: beta-1,4-xylan + H2O -> xylobiose + xylotriose + ? (from birchwood; product: predominant products)
Metals and ions: Kxyn is not affected by Ca2+, Mg2+, Na+, K+
Inhibitors (-): Co2+; Cu2+; Fe2+; Hg2+; Mn2+; Kxyn is not affected by 2-mercaptoethanol, DTT, or SDS; Pb2+; Zn2+
KM: Km for beta-1,4-xylan from birchwood is 5.4 mg/ml
kcat: 185.1 s-1 for beta-1,4-xylan (pH 8.5, 55°C, birchwood xylan)
pH optimum: 8.5
pH range: 6-12 (activity range)
Temperature optimum: 55 °C
Temperature range: 30-70 °C (activity range)
pH stability: 7.6-12 (purified recombinant enzyme, over 80% remaining activity after overnight incubation)
Thermal stability: 55 °C (purified recombinant enzyme, 60 min, 70% activity remaining); 60 °C (purified recombinant enzyme, 60 min, 30% activity remaining); 70 °C (purified recombinant enzyme, 60 min, 10% activity remaining)
Cloning: gene Kxyn, DNA and amino acid sequence determination and analysis, subcloning in Escherichia coli strain DH5alpha, expression in Escherichia coli strain BL21 (DE3)
Purification: recombinant enzyme from Escherichia coli strain BL21 (DE3)
Names used: endo-beta-1,4-xylanase; the enzyme belongs to the glycosyl hydrolase family 10, GH10; xylanase

Kim, D.; Han, M.; Oh, H.; Park, D.; Kim, S.; Lee, S.; Shin, D.; Son, K.; Bae, K.; Park, H. Catalytic properties of a GH10 endo-beta-1,4-xylanase from Streptomyces thermocarboxydus HY-15 isolated from the gut of Eisenia fetida (2010), J. Mol. Catal. B, 62, 32-39.
Organisms: Streptomyces thermocarboxydus, Streptomyces thermocarboxydus HY-15
Protein: C6ZHB0 (isolated from the gut of Eisenia fetida, gene xylG) [Streptomyces thermocarboxydus, Streptomyces thermocarboxydus HY-15]
Natural substrates and products: beta-1,4-xylan + H2O -> ? [Streptomyces thermocarboxydus, Streptomyces thermocarboxydus HY-15]
Substrates and products: 4-nitrophenyl cellobioside + H2O -> 4-nitrophenol + cellobiose (high activity) [Streptomyces thermocarboxydus, Streptomyces thermocarboxydus HY-15]; beta-1,4-xylan + H2O -> ? (from oat spelt, birchwood, or beechwood in descending order) [Streptomyces thermocarboxydus, Streptomyces thermocarboxydus HY-15]; substrate specificity, overview [Streptomyces thermocarboxydus, Streptomyces thermocarboxydus HY-15]
Metals and ions: Co2+ (27% activation at 1 mM) [Streptomyces thermocarboxydus]; Fe2+ (16% activation at 1 mM) [Streptomyces thermocarboxydus]; Mn2+ (42% activation at 1 mM) [Streptomyces thermocarboxydus]; no effect by Ca2+, Sn2+, Ba2+, Ni2+, Zn2+, and Mg2+ at 1 mM, and by 2-mercaptoethanol at 5 mM [Streptomyces thermocarboxydus]
Activators (+): DTT (23% activation at 5 mM) [Streptomyces thermocarboxydus]; Triton X-100 (42% activation at 0.5%) [Streptomyces thermocarboxydus]; Tween-80 (38% activation at 0.5%) [Streptomyces thermocarboxydus]
Inhibitors (-): Ca2+ (7% inhibition at 1 mM) [Streptomyces thermocarboxydus]; Cu2+ (77% inhibition at 1 mM) [Streptomyces thermocarboxydus]; EDTA (59% inhibition at 5 mM) [Streptomyces thermocarboxydus]; Hg2+ (complete inhibition at 1 mM) [Streptomyces thermocarboxydus]; iodoacetamide (59% inhibition at 5 mM) [Streptomyces thermocarboxydus]; N-bromosuccimide (complete inhibition at 5 mM) [Streptomyces thermocarboxydus]; NEM (49% inhibition at 5 mM) [Streptomyces thermocarboxydus]; Sodium azide (43% inhibition at 5 mM) [Streptomyces thermocarboxydus]
KM: Michaelis-Menten kinetics [Streptomyces thermocarboxydus]
Specific activity: substrate specificity, overview [Streptomyces thermocarboxydus]; 70.3 µmol/min/mg (purified enzyme, substrate is xylan from birchwood) [Streptomyces thermocarboxydus]
Subunits: x * 43962, sequence calculation [Streptomyces thermocarboxydus]; structure homology modelling, XylG folds to form an (alpha/beta)8-barrel with two catalytic residues of an acid/base Glu181 and a nucleophile Glu289. The formation of a disulfide bond between Cys321 and Cys327 is predicted by homology modeling [Streptomyces thermocarboxydus]
Molecular weight: 43962 Da (x * 43962, sequence calculation) [Streptomyces thermocarboxydus]
pH optimum: 6 (recombinant enzyme) [Streptomyces thermocarboxydus]
pH range: 4.5-10.5 (activity range, over 85% of its maximum activity at a pH range of pH 5.0 to pH 6.5) [Streptomyces thermocarboxydus]
Temperature optimum: 55 °C (recombinant enzyme) [Streptomyces thermocarboxydus]
Temperature range: 35-75 °C (activity range) [Streptomyces thermocarboxydus]
pI: 6.74 (sequence calculation) [Streptomyces thermocarboxydus]
Cloning: gene xylG, DNA and amino acid sequence determination and analysis, expression of His-tagged enzyme in Escherichia coli strain BL21 [Streptomyces thermocarboxydus]
Purification: recombinant His-tagged enzyme from Escherichia coli strain BVL21 by affinity chromatography [Streptomyces thermocarboxydus]
Names used: GH10 endo-beta-1,4-xylanase [Streptomyces thermocarboxydus]; the enzyme belongs to the glycosyl hydrolase family 10, GH10 [Streptomyces thermocarboxydus]; XylG [Streptomyces thermocarboxydus]

Jun, H.; Bing, Y.; Keying, Z.; Xuemei, D.; Daiwen, C. Sequencing and expression of the xylanase gene 2 from Trichoderma reesei Rut C-30 and characterization of the recombinant enzyme and its activity on xylan (2009), J. Mol. Microbiol. Biotechnol., 17, 101-109.
Organisms: Trichoderma reesei
Protein: xyn2 (B2CNY5) (Xyn2 or Rut C-30; gene xyn2)
Natural substrates and products: beta-1,4-xylan + H2O -> ?
Substrates and products: beta-1,4-xylan + H2O -> ? (from birchwood)
KM: Km for beta-1,4-xylan from birchwood is 0.15 mg/ml
kcat: 199.7 s-1 for beta-1,4-xylan (pH 5.0, 50°C, birchwood xylan)
Specific activity: 2350 µmol/min/mg (purified recombinant enzyme)
Subunits: x * 21000, recombinant His-tagged mature enzyme without N-terminal signal sequence, SDS-PAGE
Molecular weight: 21000 Da (x * 21000, recombinant His-tagged mature enzyme without N-terminal signal sequence, SDS-PAGE)
pH optimum: 5
pH range: 3-8 (activity range, 40% of maximal activity at pH 3.0 and pH 8.0)
Temperature optimum: 50 °C
Temperature range: 30-70 °C (30% of maximal activity at 70°C)
pI: 7.5 (isoelectric focusing)
pH stability: 3.5-7.5 (purified recombinant enzyme, stable)
Thermal stability: 50 °C (over 85% activity remaining after 30 min); 60 °C (over 65% activity remaining after 30 min)
Cloning: gene xyn2, DNA and amino acid sequence determination and analysis, expression of His-tagged enzyme without N-terminal signal in Escherichia coli
Purification: recombinant His-tagged Xyn2 1.4fold from Escherichia coli strain BL21(DE3) by nickel affinity chromatography
Names used: endo-beta-1,4-xylanase2; Rut C-30; xylanase; Xyn2

Ghaffar, A.; Khan, S.A.; Mukhtar, Z.; Rajoka, M.I.; Latif, F. Heterologous expression of a gene for thermostable xylanase from Chaetomium thermophilum in Pichia pastoris GS115 (2011), Mol. Biol. Rep., 38, 3227-3233.
Organisms: Thermochaetoides thermophila, Thermochaetoides thermophila NIBGE 1
Protein: xyn11A (Q8J1V6) (gene xyn11A) [Thermochaetoides thermophila, Thermochaetoides thermophila NIBGE 1]
Specific activity: recombinant xylanase from gene xyn698 with intron gives 15.6 U/ml, that of gene xyn699 without intron results in 1.26 U/ml after 96 h growth [Thermochaetoides thermophila]
Localisation: extracellular [Thermochaetoides thermophila]
Source tissue: mycelium [Thermochaetoides thermophila]
pH optimum: 6.5 [Thermochaetoides thermophila]
Temperature optimum: 70 °C [Thermochaetoides thermophila]
pH stability: 5.5-8.5 (purified recombinant enzyme, quite stable) [Thermochaetoides thermophila]
Thermal stability: 30 °C (purified recombinant enzyme expressed from gene with intron, half-life is 1959 min) [Thermochaetoides thermophila]; 40 °C (purified recombinant enzyme expressed from gene with intron, half-life is 959 min) [Thermochaetoides thermophila]; 45 °C (purified recombinant enzyme expressed from gene with intron, 10 min, 100% activity remaining) [Thermochaetoides thermophila]; 50 °C (purified recombinant enzyme expressed from gene with intron, half-life is 176 min) [Thermochaetoides thermophila]; 60 °C (purified recombinant enzyme expressed from gene with intron, half-life is 72 min) [Thermochaetoides thermophila]; 70 °C (purified recombinant enzyme expressed from gene with intron, half-life is 39.4 min) [Thermochaetoides thermophila]; 80 °C (purified recombinant enzyme expressed from gene with intron, half-life is 18.7 min) [Thermochaetoides thermophila]
Cloning: gene xyn11A, DNA and amino acid sequence determination and analysis, subcloning in Escherichia coli, expression of the gene with intron, and the gene without intron under the control of AOX1 promoter in Pichia pastoris strain GS115, the enzyme is secreted to the culture medium [Thermochaetoides thermophila]
Names used: beta-1,4-xylanase [Thermochaetoides thermophila]; xylanase [Thermochaetoides thermophila]

Haegeman, A.; Vanholme, B.; Gheysen, G. Characterization of a putative endoxylanase in the migratory plant-parasitic nematode Radopholus similis (2009), Mol. Plant Pathol., 10, 389-401.
Organisms: Radopholus similis
Protein: xyl1 (B3TJG3) (gene XYL1)
Function: physiological function (the gene xyl1 is important for the nematode to complete its life cycle)
Variants: silencing of the endoxylanase by double-stranded RNA targeting, by RNA interference, RNAi, of the carbohydratebinding module, CBM, region results in an average decrease in infection of 60%
Cloning: gene xyl1, DNA and amino acid sequence determination and analysis, phylogenetic analysis and tree
Names used: the catalytic domain shows similarity to both glycosyl hydrolase family 5, GH5, and to GH30 enzymes; XYL1

Jun, H.; Bing, Y.; Keying, Z.; Xuemei, D.; Daiwen, C. Thermostable carbohydrate binding module increases the thermostability and substrate-binding capacity of Trichoderma reesei xylanase 2 (2009), New Biotechnol., 26, 53-59.
Organisms: Thermotoga maritima, Trichoderma reesei, Trichoderma reesei RUT C-30
Protein: gene XynA [Thermotoga maritima]; gene xyn2 [Trichoderma reesei, Trichoderma reesei RUT C-30]
Natural substrates and products: beta-1,4-xylan + H2O -> ? [Trichoderma reesei, Thermotoga maritima, Trichoderma reesei RUT C-30]
Substrates and products: beta-1,4-xylan + H2O -> xylobiose + xylotriose + ? (from birchwood; product: the main degradation products) [Trichoderma reesei, Thermotoga maritima, Trichoderma reesei RUT C-30]
Function: physiological function (the N-terminal domain A2 is responsible for both the thermostability and substrate-binding capacity of XynA) [Thermotoga maritima]
Variants: improving the thermostability of Trichoderma reesei xylanase 2 by introducing the thermostabilizing domain A2 from Thermotoga maritima XynA into the N-terminal region of the Xyn2 protein [Trichoderma reesei, Thermotoga maritima]
Subunits: x * 20000-21000, recombinant wild-type enzyme, SDS-PAGE, x * 26000, mutant hybrid enzyme, SDS-PAGE [Trichoderma reesei]; x * 26000, mutant hybrid enzyme, SDS-PAGE [Thermotoga maritima]
Molecular weight: 26000 Da (x * 20000-21000, recombinant wild-type enzyme, SDS-PAGE, x * 26000, mutant hybrid enzyme, SDS-PAGE) [Trichoderma reesei]; 26000 Da (x * 26000, mutant hybrid enzyme, SDS-PAGE) [Thermotoga maritima]
pH optimum: 5 (assay at) [Trichoderma reesei, Thermotoga maritima]
pH range: 2-9 (profile, overview) [Trichoderma reesei]
Temperature optimum: 60 °C (recombinant wild-type enzyme) [Trichoderma reesei]; 65 °C (recombinant hybrid mutant) [Trichoderma reesei, Thermotoga maritima]
Temperature range: 30-90 °C (activity range of mutant hybrid enzyme, profile, overview) [Thermotoga maritima]; 30-90 °C (activity range of wild-type and mutant enzymes, profile, overview, 30% of maximal activity at 75°C) [Trichoderma reesei]
Thermal stability: 60 °C (recombinant mutant hybrid enzyme, 30 min, over 85% activity remaining) [Trichoderma reesei, Thermotoga maritima]
Cloning: expression of gene xyn2 and hybrid gene in Pichia pastoris under control of the inducible alcohol oxidase 1, AOX1, promoter using the secretion signal sequence from Saccharomyces cerevisiae, subcloning in Escherichis coli strain DH5alpha [Trichoderma reesei]; expression of the hybrid gene in Pichia pastoris under control of the inducible alcohol oxidase 1, AOX1, promoter using the secretion signal sequence from Saccharomyces cerevisiae, subcloning in Escherichia coli strain DH5alpha [Thermotoga maritima]
Names used: xylanase 2 [Trichoderma reesei]; xylanase A [Thermotoga maritima]; Xyn2 [Trichoderma reesei]; XynA [Thermotoga maritima]

Belien, T.; Joye, I.J.; Delcour, J.A.; Courtin, C.M. Computational design-based molecular engineering of the glycosyl hydrolase family 11 B. subtilis XynA endoxylanase improves its acid stability (2009), Protein Eng. Des. Sel., 22, 587-596.
Organisms: Bacillus subtilis
Protein: xynA (P18429)
Natural substrates and products: beta-1,4-xylan + H2O -> ?
Substrates and products: beta-1,4-xylan + H2O -> ? (from birchwood)
Variants: G23R (construction of a XynA mutant with increased pH stability, Computational design-based molecular engineering, overview); Q175K (construction of a XynA mutant with increased pH stability, Computational design-based molecular engineering, overview); T10H (construction of a XynA mutant with increased pH stability, Computational design-based molecular engineering, overview); W9H (construction of a XynA mutant with increased pH stability, Computational design-based molecular engineering, overview)
pH optimum: 5 (recombinant His-tagged wild-type enzyme)
pH range: 4-11 (activity range, pH dependency of recombinant His-tagged wild-type and mutant enzymes, overview)
Temperature optimum: 40 °C (assay at)
Temperature range: 30-55 °C (activity range, inactive at 60°C, temperature profile of recombinant His-tagged wild-type and mutant enzymes, overview)
pH stability: molecular mechanisms governing the pH-dependent stability of GH11 proteins, overview; 3 (30-70% remaining activity for the enzyme mutants, 23% for the wild-type); 4 (75-95% remaining activity for the enzyme mutants, 57% for the wild-type)
Cloning: gene xynA, expression of His-tagged wild-type and mutant enzymes in Escherichia coli strain BL21(DE3)
Purification: recombinant His-tagged wild-type and mutant enzymes from Escherichia coli strain BL21(DE3) by nickel affinity chromatography
Names used: endo-beta-1,4-xylanase; endoxylanase; the enzyme belongs to the glycosyl hydrolase family 11, GH11; XynA

Dobrev, G.; Zhekova, B.; Delcheva, G.; Koleva, L.; Tziporkov, N.; Pishtiyski, I. Purification and characterization of endoxylanase Xln-1 from Aspergillus niger B03 (2009), World J. Microbiol. Biotechnol., 25, 2095-2102.
Organisms: Aspergillus niger, Aspergillus niger B03
Natural substrates and products: beta-1,4-xylan + H2O -> ? [Aspergillus niger, Aspergillus niger B03]
Substrates and products: beta-1,4-xylan + H2O -> ? (from oat spelt, birchwood, or beechwood) [Aspergillus niger, Aspergillus niger B03]; endo mechanism of Xln-1 and substrate specificity, overview, no activity with carboxymethyl cellulose, starch, pectin, and 4-nitrophenyl-beta-D-xylopyranoside, and 4-nitrophenyl-beta-D-glucopyranoside [Aspergillus niger, Aspergillus niger B03]
Metals and ions: Co2+ (activates weakly) [Aspergillus niger]; Mn2+ (activates) [Aspergillus niger]
Inhibitors (-): Ag+ (weak inhibition) [Aspergillus niger]; Cd(CH3COO)2 [Aspergillus niger]; Cu2+ (complete inhibition at 5 mM) [Aspergillus niger]; Fe2+ [Aspergillus niger]; Fe3+ [Aspergillus niger]; K+ (weak inhibition) [Aspergillus niger]; Li+ (weak inhibition) [Aspergillus niger]; Mg2+ (weak inhibition) [Aspergillus niger]; Na+ (weak inhibition) [Aspergillus niger]; Pb(CH3COO)2 [Aspergillus niger]; Pb(NO3)2 [Aspergillus niger]; Zn2+ [Aspergillus niger]
KM: Km for oat spelt xylan is 8.19 mg/ml, kinetics [Aspergillus niger]
Specific activity: 475.1 µmol/min/mg (purified native enzyme, beechwood xylan) [Aspergillus niger]; 497.2 µmol/min/mg (purified native enzyme, birchwood xylan) [Aspergillus niger]; 529.9 µmol/min/mg (purified native enzyme, oat spelt xylan) [Aspergillus niger]
Localisation: extracellular [Aspergillus niger]
Post-translational modification: glycoprotein (the degree of glycosylation is 74.1%) [Aspergillus niger]
Subunits: monomer (1 * 33000, SDS-PAGE) [Aspergillus niger]
Molecular weight: 33000 Da (1 * 33000, SDS-PAGE) [Aspergillus niger]; 34000 Da (gel filtration) [Aspergillus niger]
pH optimum: 6 [Aspergillus niger]
Temperature optimum: 60 °C [Aspergillus niger]
Temperature range: 30-70 °C (activity range, profile, overview) [Aspergillus niger]
pH stability: 5-7 (purified native enzyme, 50°C, 86% residual activity after 45 min, the crude enzyme retains only 6% of the initial activity) [Aspergillus niger]; 7 (purified native enzyme, 40°C, 120 min, 80% activity remaining) [Aspergillus niger]
Thermal stability: 40 °C (purified native enzyme, pH 7.0, 120 min, 80% activity remaining) [Aspergillus niger]; 50 °C (purified native enzyme, pH 5.0-7.0, 86% residual activity after 45 min, the crude enzyme retains only 6% of the initial activity) [Aspergillus niger]
Purification: native enzyme 4fold by consecutive ultrafiltration and anion exchange chromatography [Aspergillus niger]
Names used: endoxylanase [Aspergillus niger]; Xln-1 [Aspergillus niger]

Fawzi, E.M. Highly thermostable xylanase purified from Rhizomucor miehei NRL 3169 (2011), Acta Biol. Hung., 62, 85-94.
Organisms: Rhizomucor miehei, Rhizomucor miehei NRL 3169
Substrates and products: birch wood xylan + H2O -> ? [Rhizomucor miehei, Rhizomucor miehei NRL 3169]; no activity with cellulose, cellobiose, and carboxymethyl cellulose [Rhizomucor miehei, Rhizomucor miehei NRL 3169]; oat spelt xylan + H2O -> ? [Rhizomucor miehei, Rhizomucor miehei NRL 3169]
Metals and ions: Ca2+ (activates) [Rhizomucor miehei]; Cu2+ (activates) [Rhizomucor miehei]; K+ (activates) [Rhizomucor miehei]; Na+ (activates) [Rhizomucor miehei]
Inhibitors (-): Ba2+ [Rhizomucor miehei]; DTT [Rhizomucor miehei]; EDTA [Rhizomucor miehei]; Fe3+ [Rhizomucor miehei]; Hg2+ [Rhizomucor miehei]; Mg2+ [Rhizomucor miehei]; Mn2+ [Rhizomucor miehei]; Zn2+ [Rhizomucor miehei]
Specific activity: 1849 µmol/min/mg (purified enzyme, substrate birch wood xylan, pH 5.0, 75°C) [Rhizomucor miehei]
Function: physiological function (endoxylanase is the key enzyme for xylan depolymerization, which attacks the main chain of xylan) [Rhizomucor miehei]
Localisation: extracellular (the enzyme is secreted) [Rhizomucor miehei]
Subunits: x * 27000, SDS-PAGE [Rhizomucor miehei]
Molecular weight: 27000 Da (x * 27000, SDS-PAGE) [Rhizomucor miehei]
pH optimum: 5-6.5 [Rhizomucor miehei]
pH range: 4-8.5 (activity range) [Rhizomucor miehei]
Temperature optimum: 75 °C [Rhizomucor miehei]
Temperature range: 40-90 °C (activity range) [Rhizomucor miehei]
Thermal stability: 70-75 °C (purified enzyme, 60 min, completely stable) [Rhizomucor miehei]; 80 °C (purified enzyme, 60 min, 80% activity remaining) [Rhizomucor miehei]; 85 °C (purified enzyme, 60 min, 40% activity remaining) [Rhizomucor miehei]; 90 °C (purified enzyme, half-life is 30 min, 20% activity remaining after 60 min) [Rhizomucor miehei]
Purification: native enzyme 29.1fold to homogeneity by ammonium sulfate fractionation, gel filtration and anion exchange chromatography [Rhizomucor miehei]
Application: industry (the enzyme is a potentially strong candidate for industrial and commercial application in pulp bleaching) [Rhizomucor miehei]
Names used: endoxylanase [Rhizomucor miehei]

Wang, C.; Chan, H.; Lin, H.; Shyu, Y. Production, purification and characterisation of a novel halostable xylanase from Bacillus sp. NTU-06 (2010), Ann. Appl. Biol., 156, 187-197.
Organisms: Bacillus sp. (in: Bacteria), Bacillus sp. (in: Bacteria) NTU-06
Substrates and products: birch wood xylan + H2O -> ? (best substrate) [Bacillus sp. (in: Bacteria), Bacillus sp. (in: Bacteria) NTU-06]; oat spelt xylan + H2O -> ? [Bacillus sp. (in: Bacteria), Bacillus sp. (in: Bacteria) NTU-06]
Metals and ions: NaCl (required, optimal in 5% sodium chloride) [Bacillus sp. (in: Bacteria)]
Specific activity: 312 µmol/min/mg (purified enzyme, pH 8.0, 40°C, substrate birchwood xylan) [Bacillus sp. (in: Bacteria)]
Function: the enzyme shows a high salt tolerance [Bacillus sp. (in: Bacteria)]
Subunits: x * 24000, SDS-PAGE [Bacillus sp. (in: Bacteria)]
Molecular weight: 24000 Da (x * 24000, SDS-PAGE) [Bacillus sp. (in: Bacteria)]
pH optimum: 8 [Bacillus sp. (in: Bacteria)]
pH range: 6.5-8.5 (over 80% of maximal activity within this range) [Bacillus sp. (in: Bacteria)]
Temperature optimum: 40 °C [Bacillus sp. (in: Bacteria)]
pH stability: 7-8 (purified enzyme, 4 h, 80% activity remaining) [Bacillus sp. (in: Bacteria)]; 10 (purified enzyme, 4 h, 47% activity remaining) [Bacillus sp. (in: Bacteria)]
Thermal stability: 30-50 °C (purified enzyme, highly stable at) [Bacillus sp. (in: Bacteria)]; 70 °C (4 h, 20% activity remaining) [Bacillus sp. (in: Bacteria)]
Stability: 43% of the enzyme activity is retained after 4 h in 20% sodium chloride [Bacillus sp. (in: Bacteria)]
Purification: native enzyme 36.7fold by anion exchange chromatography, gel filtration, and ultrafiltration, and a second step of gel filtration [Bacillus sp. (in: Bacteria)]
Application: industry (xylanase is an important industrial enzyme used in the pulp and paper industry) [Bacillus sp. (in: Bacteria)]; paper production (xylanase is an important industrial enzyme used in the pulp and paper industry) [Bacillus sp. (in: Bacteria)]
Names used: beta-1,4-endoxylanase [Bacillus sp. (in: Bacteria)]; the enzyme is a member of glycoside hydrolase family 11 [Bacillus sp. (in: Bacteria)]

Chapla, D.; Patel, H.; Singh, A.; Madamwar, D.; Shah, A. Production, purification and properties of a cellulase-free thermostable endoxylanase from newly isolated Paenibacillus sp. ASCD2 (2012), Ann. Microbiol., 62, 825-834.
Organisms: Paenibacillus sp., Paenibacillus sp. ASCD2
Substrates and products: birchwood xylan + H2O -> xylooligosaccharides (the endoxylanase produces only xylooligosaccharides from birchwood xylan) [Paenibacillus sp., Paenibacillus sp. ASCD2]
Metals and ions: K+ (activates) [Paenibacillus sp.]; Mg2+ (activates) [Paenibacillus sp.]; the enzyme activity is unaffected by Fe2+, Zn2+, and Tween 80 [Paenibacillus sp.]; Na+ (activates) [Paenibacillus sp.]
Inhibitors (-): Cu2+ [Paenibacillus sp.]; EDTA [Paenibacillus sp.]; Hg2+ [Paenibacillus sp.]; Mn2+ [Paenibacillus sp.]
Specific activity: 87 µmol/min/mg (purified native enzyme, pH 7.0, 60°C, substrate birchwood xylan) [Paenibacillus sp.]
Source tissue: optimization of xylanase production under solid state fermentation, maximal activity on wheat straw with organic nitrogen rich medium, pH 7.0, at a moisture ratio of 1:5, at 50°C [Paenibacillus sp.]
Subunits: x * 20200, SDS-PAGE [Paenibacillus sp.]
Molecular weight: 20200 Da (x * 20200, SDS-PAGE) [Paenibacillus sp.]
pH optimum: 7 [Paenibacillus sp.]
pH range: 6.5-7.5 (70% of maximal activity at pH 6.5, 85% at pH 7.5) [Paenibacillus sp.]
Temperature optimum: 60 °C [Paenibacillus sp.]
Thermal stability: 65 °C (purified native enzyme, half-life is 415.12 min) [Paenibacillus sp.]; 70 °C (purified native enzyme, half-life is 102.8 min) [Paenibacillus sp.]
Purification: native enzyme 16.6fold by ammonium sulfate fractionation and gel filtration [Paenibacillus sp.]
Names used: endoxylanase [Paenibacillus sp.]

Shrinivas, D.; Savitha, G.; Raviranjan, K.; Naik, G.R. A highly thermostable alkaline cellulase-free xylanase from thermoalkalophilic Bacillus sp. JB 99 suitable for paper and pulp industry: purification and characterization (2010), Appl. Biochem. Biotechnol., 162, 2049-2057.
Organisms: Bacillus sp. (in: Bacteria), Bacillus sp. (in: Bacteria) JB 99
Natural substrates and products: substrate specificity shows a high activity on xylan-containing substrate and cellulase-free nature as endoxylanase [Bacillus sp. (in: Bacteria), Bacillus sp. (in: Bacteria) JB 99]
Substrates and products: beech wood xylan + H2O -> ? [Bacillus sp. (in: Bacteria), Bacillus sp. (in: Bacteria) JB 99]; birch wood xylan + H2O -> ? (best substrate) [Bacillus sp. (in: Bacteria), Bacillus sp. (in: Bacteria) JB 99]; no activity with Avicel, carboxymethyl cellulose, cellulose, and pectin [Bacillus sp. (in: Bacteria), Bacillus sp. (in: Bacteria) JB 99]; oat spelt xylan + H2O -> ? [Bacillus sp. (in: Bacteria), Bacillus sp. (in: Bacteria) JB 99]
Localisation: extracellular [Bacillus sp. (in: Bacteria)]
Subunits: x * 20000, SDS-PAGE [Bacillus sp. (in: Bacteria)]
Molecular weight: 20000 Da (x * 20000, SDS-PAGE) [Bacillus sp. (in: Bacteria)]
pH optimum: 8 [Bacillus sp. (in: Bacteria)]
pH range: 5-11 (activity range) [Bacillus sp. (in: Bacteria)]
Temperature optimum: 70 °C [Bacillus sp. (in: Bacteria)]
Temperature range: 40-90 °C (activity range) [Bacillus sp. (in: Bacteria)]
pH stability: 6-10 (purified enzyme, stable) [Bacillus sp. (in: Bacteria)]
Thermal stability: 60 °C (purified enzyme, 5 h, 95% activity remaining) [Bacillus sp. (in: Bacteria)]; 70 °C (purified enzyme, 5 h, 82% activity remaining) [Bacillus sp. (in: Bacteria)]
Purification: native extracellular enzyme 25.7fold to homogeneity by anion exchange chromatography and gel filtration [Bacillus sp. (in: Bacteria)]
Application: industry (the xylanase from Bacillus sp. JB 99 is highly compatible for paper and pulp industry) [Bacillus sp. (in: Bacteria)]
Names used: the xylanase belongs to glycosyl hydrolase family 11 [Bacillus sp. (in: Bacteria)]

Barabote, R.D.; Parales, J.V.; Guo, Y.Y.; Labavitch, J.M.; Parales, R.E.; Berry, A.M. Xyn10A, a thermostable endoxylanase from Acidothermus cellulolyticus 11B (2010), Appl. Environ. Microbiol., 76, 7363-7366.
Organisms: Acidothermus cellulolyticus, Acidothermus cellulolyticus 11B
Substrates and products: birch wood xylan + H2O -> ? (best substrate, thin-layer chromatography determination of reaction products, the major products from oat spelt and birchwood xylan have retention factor values between those of xylose and xylopentaose) [Acidothermus cellulolyticus, Acidothermus cellulolyticus 11B]; Xyn10A is an endoxylanase. No activity with cellulose, carboxymethyl cellulose, and xanthan gum [Acidothermus cellulolyticus, Acidothermus cellulolyticus 11B]; oat spelt xylan + H2O -> ? (thin-layer chromatography determination of reaction products, the major products from oat spelt and birchwood xylan have retention factor values between those of xylose and xylopentaose) [Acidothermus cellulolyticus, Acidothermus cellulolyticus 11B]
KM: 0.35 mM for oat spelt xylan (pH 6.0, 90°C) [Acidothermus cellulolyticus]
pH optimum: 6 [Acidothermus cellulolyticus]
pH range: 4-8 (activity range, at pH 8.0 activity occurs only up to 70°C, at pH 7.0 up to 90°C, at pH 4.0 activity occurs at 90-100°C, overview) [Acidothermus cellulolyticus]
Temperature optimum: 90 °C [Acidothermus cellulolyticus]
Temperature range: 60-100 °C (activity range, pH-dependent: at 100°C activity occurs at pH 4.0-6.0, at 60°C activity occurs at pH 5.0-8.0, overview) [Acidothermus cellulolyticus]
Thermal stability: 90 °C (half-life is 1.5 h in presence of xylan) [Acidothermus cellulolyticus]
Cloning: recombinant expression in Escherichia coli [Acidothermus cellulolyticus]
Purification: recombinant enzyme from Escherichia coli by heat treatment at 65°C for 15 min and hydroxyapatite chromatography [Acidothermus cellulolyticus]
Names used: the enzyme is a family 10 xylanase [Acidothermus cellulolyticus]; Xyn10A [Acidothermus cellulolyticus]